SCNN1A (Homo sapiens): relations recorded in HumanCyc
The pairs below are inferred automatically from reactions and complexes. Any citations are for those, not for the pair itself.

SCNN1A catalyses a step that follows the step catalysed by ATP1A1 [PMID 1309946, 1325650, 2430951, 2477373, 2559024, 2838329 and 51 more]; ATP1A2 [PMID 1309946, 1325650, 2430951, 2477373, 2559024, 2838329 and 51 more]; ATP1A3 [PMID 1309946, 1325650, 2430951, 2477373, 2559024, 2838329 and 51 more]; ATP1A4 [PMID 1309946, 1325650, 2430951, 2477373, 2559024, 2838329 and 51 more]; ATP1B1 [PMID 1309946, 1325650, 2430951, 2477373, 2559024, 2838329 and 51 more]; ATP1B2 [PMID 1309946, 1325650, 2430951, 2477373, 2559024, 2838329 and 51 more]; ATP1B3 [PMID 1309946, 1325650, 2430951, 2477373, 2559024, 2838329 and 51 more]; FXYD2 [PMID 1309946, 1325650, 2430951, 2477373, 2559024, 2838329 and 51 more]; NKAIN1; NKAIN2; NKAIN3; NKAIN4; SLC24A2; SLC24A3; SLC24A4; SLC24A5; SLC8A1; SLC8A2.
SCNN1A catalyses a step that precedes the step catalysed by ATP1A1 [PMID 1309946, 1325650, 2430951, 2477373, 2559024, 2838329 and 51 more]; ATP1A2 [PMID 1309946, 1325650, 2430951, 2477373, 2559024, 2838329 and 51 more]; ATP1A3 [PMID 1309946, 1325650, 2430951, 2477373, 2559024, 2838329 and 51 more]; ATP1A4 [PMID 1309946, 1325650, 2430951, 2477373, 2559024, 2838329 and 51 more]; ATP1B1 [PMID 1309946, 1325650, 2430951, 2477373, 2559024, 2838329 and 51 more]; ATP1B2 [PMID 1309946, 1325650, 2430951, 2477373, 2559024, 2838329 and 51 more]; ATP1B3 [PMID 1309946, 1325650, 2430951, 2477373, 2559024, 2838329 and 51 more]; FXYD2 [PMID 1309946, 1325650, 2430951, 2477373, 2559024, 2838329 and 51 more]; NKAIN1; NKAIN2; NKAIN3; NKAIN4; SLC24A2; SLC24A3; SLC24A4; SLC24A5 [PMID 1309946, 1325650, 7720699, 8626462, 8987816, 9037075 and 41 more]; SLC8A1; SLC8A2.
SCNN1A controls transport of the chemical sodium(1+) [PMID 1309946, 1325650, 7720699, 8626462, 8987816, 9037075 and 38 more].
SCNN1A is in a complex with SCNN1B [PMID 7499195, 12136275, 14681455, 15821171, 16423824, 21775436 and 1 more]; SCNN1D [PMID 12136275, 14681455, 15821171, 16423824, 21775436, 24043776]; SCNN1G [PMID 7499195, 12136275, 14681455, 15821171, 16423824, 21775436 and 1 more].